UDP-2-N-[(3R)-3-hydroxydodecanoyl]-3-O-[(3R)-3-hydroxydecanoyl]-alpha-D-glucosamine (cpd46202) in ModelSEED biochemistry

formula C37H63N3O20P2, charge -2, mass 931.86; SMILES CCCCCCCCC[C@@H](O)CC(=O)N[C@H]1[C@@H](OP(=O)([O-])OP(=O)([O-])OC[C@H]2O[C@@H](n3ccc(=O)[nH]c3=O)[C@H](O)[C@@H]2O)O[C@H](CO)[C@@H](O)[C@@H]1OC(=O)C[C@H](O)CCCCCCC; InChIKey FHEIHCQRCXSKNN-RKCRLOLOSA-L

MetaCyc CPD-22405

Formed in:
- D-3-Hydroxydodecanoyl-[acp] + UDP-3-O-[(3R)-3-hydroxydecanoyl]-alpha-D-glucosamine <=> ACP + UDP-2-N-[(3R)-3-hydroxydodecanoyl]-3-O-[(3R)-3-hydroxydecanoyl]-alpha-D-glucosamine (rxn57539)
Consumed in:
- UDP-2-N-[(3R)-3-hydroxydodecanoyl]-3-O-[(3R)-3-hydroxydecanoyl]-alpha-D-glucosamine + lipid X (P. putida) <=> UDP + H+ + lipid A disaccharide (P. putida) (rxn58951)
- H2O + UDP-2-N-[(3R)-3-hydroxydodecanoyl]-3-O-[(3R)-3-hydroxydecanoyl]-alpha-D-glucosamine => 2 H+ + UMP + lipid X (P. putida) (rxn59917)